A lipid-related gene of Rattus norvegicus (LIPID MAPS Proteome Database).

Summary: member of the cytochrome P450 enzyme superfamily; endoplasmic reticulum membrane protein; plays a role in sterol metabolism; human homolog is unique among cytochrome P450 genes in that it is intronless [RGD, Feb 2006]
Cofactor: Note=Heme group. {ECO:0000256 PIRNR:PIRNR000047, ECO:0000256 PIRSR:PIRSR000047-1};
Similarity: Belongs to the cytochrome P450 family
Subcellular Location: Endoplasmic reticulum membrane .
KEGG pathways: Metabolic pathways; PPAR signaling pathway; Primary bile acid biosynthesis
GO function: heme binding (IBA); iron ion binding (IEA); sterol 12-alpha-hydroxylase activity (IDA)
GO process: lipid metabolic process (IBA)
GO component: endoplasmic reticulum (IBA); endoplasmic reticulum membrane (IEA)
Domains: Cytochrome P450; Cytochrome P450, E-class, group IV; Cytochrome P450, cholesterol 7-alpha-monooxygenase-type

Together, these records describe Cyp8b1, cytochrome P450, family 8, subfamily b, polypeptide 1 (Rattus norvegicus).